Reaction: H2O + dAMP <-> Phosphate + Deoxyadenosine (SABIO-RK)

Escherichia coli: acid phosphatase (EC 3.1.3.2), aphA (P0AE22). Source: Biochemical characterization of the class B acid phosphatase (AphA) of Escherichia coli MG1655 (PMID 16297670).
  H2O + dAMP => Phosphate + Deoxyadenosine; rate law Michaelis-Menten; recombinant; pH 6, 37 °C; concentration(unknown compound) 1.42e-08 M, Km(dAMP) 8e-07 M, kcat/Km(dAMP) 1.8e+07 M^-1 s^-1, kcat 14 s^-1
Escherichia coli: 5'-nucleotidase (EC 3.1.3.5).
  H2O + dAMP => Deoxyadenosine + Phosphate; rate law Michaelis-Menten; pH 8, 37 °C; concentration(unknown compound) 0.00125 to 0.01 mg/ml, concentration(Co2+) 0.0005 M, kcat 0.3 ± 0.01 s^-1, concentration(dAMP) 5e-06 to 0.002 M, kcat/Km(dAMP) 2.56e+04 M^-1 s^-1, Km(dAMP) 1.2e-05 ± 1e-06 M, Vmax 1.183e-05 ± 3.333e-07 mol s^-1 g^-1
  dAMP + H2O => Deoxyadenosine + Phosphate; rate law Inhibition; pH 8, 37 °C; concentration(dAMP) 0.0005 M, Ki(ADP) 1.3e-06 M, concentration(Co2+) 0.0005 M, concentration(ADP) 0 to 0.0002 M
  H2O + dAMP => Phosphate + Deoxyadenosine; rate law Competitive inhibition; pH 8, 37 °C; concentration(Co2+) 0.0005 M, concentration(ATP) 0 to 0.0002 M, Km(dAMP) 0.00056 M, concentration(dAMP) 0.0005 M, Ki(ATP) 1.65e-06 M
  dAMP + H2O => Phosphate + Deoxyadenosine; rate law Inhibition; pH 8, 37 °C; concentration(Co2+) 0.0005 M, Ki(dATP) 1.39e-06 M
Homo sapiens: nucleotidase (EC 3.1.3.31).
  H2O + dAMP => Deoxyadenosine + Phosphate; pH 5, 37 °C; Vmax 8.017e-07 mol s^-1 g^-1, Km(dAMP) 0.000395 M, concentration(dAMP) 0 to 0.001 M, concentration(unknown compound) 0.04 mg/ml
Homo sapiens: 5'-nucleotidase (EC 3.1.3.5).
  H2O + dAMP => Phosphate + Deoxyadenosine; pH 7.5, 37 °C; Km(dAMP) 0.00016 M, concentration(dAMP) 5e-06 to 5e-05 M
  H2O + dAMP => Phosphate + Deoxyadenosine; pH 7.5, 37 °C; concentration(dAMP) 5e-06 to 5e-05 M, Km(dAMP) 0.00016 M
Homo sapiens: 5'-nucleotidase (EC 3.1.3.5). Source: Human placental cytoplasmic 5'-nucleotidase. Kinetic properties and inhibition (PMID 3001058).
  dAMP + H2O => Phosphate + Deoxyadenosine; tissue placenta; rate law Michaelis-Menten; pH 7.4, 37 °C; concentration(unknown compound) 0.001 to 0.0167 mg/ml, Vmax 0.0001667 mol s^-1 g^-1, Km(dAMP) 3.5e-05 M, concentration(dAMP) 5e-06 to 0.0001 M
Rattus norvegicus: nucleotidase (EC 3.1.3.31). Source: Purification and properties of an acid nucleotidase from rat liver lysosomes (PMID 5699060).
  H2O + dAMP => Deoxyadenosine + Phosphate; tissue liver; rate law Michaelis-Menten; pH 4.8, 37 °C; concentration(unknown compound) 0.0015 mg/ml, Km(dAMP) 0.000125 M, concentration(dAMP) 0.000125 to 0.001 M
Rattus norvegicus: 5'-nucleotidase (EC 3.1.3.5).
  H2O + dAMP => Deoxyadenosine + Phosphate; rate law Michaelis-Menten; pH 6.5, 37 °C; concentration(Mg2+) 0.05 M, concentration(Na+) 0.5 M, Km(dAMP) 0.035 M, Vmax 0.000365 mol s^-1 g^-1
Saccharomyces cerevisiae: 5'-deoxynucleotidase (EC 3.1.3.89), YGK1 (P53144). Source: Structural and biochemical characterization of the yeast HD domain containing protein YGK1 reveals a metal-dependent nucleoside 5'-monophosphatase (PMID 29752939).
  dAMP + H2O => Phosphate + Deoxyadenosine; cofactor Co2+; recombinant; 30 °C; kcat 1 ± 0.01 s^-1, kcat/Km(dAMP) 3120 M^-1 s^-1, concentration(Co2+) 0.0001 M, Vmax 2.5e-06 ± 1.667e-07 mol s^-1 g^-1, concentration(unknown compound) 1e-07 M, concentration(dAMP) 1e-05 to 0.005 M, Km(dAMP) 0.00032 ± 2e-05 M